MNXR170391: reaction in the MetaNetX namespace

Reaction: 3-oxo-(9Z)-hexadecenoyl-[ACP] (MNXM1090813) + NADPH (MNXM738702) = (3R)-hydroxy-(9Z)-hexadecenoyl-[ACP] (MNXM1090815) + NADP(+) (MNXM5)
Not balanced or not checked.
Compounds:
- 3-oxo-(9Z)-hexadecenoyl-[ACP] (MNXM1090813; rheaG:14038)
- NADPH (MNXM738702; chebi:57783), C21H26N7O17P3, charge -4, SMILES NC(=O)C1=CN([C@@H]2O[C@H](COP(=O)([O-])OP(=O)([O-])OC[C@H]3O[C@@H](N4C=NC5=C4N=CN=C5N)[C@H](OP(=O)([O-])[O-])[C@@H]3O)[C@@H](O)[C@H]2O)C=CC1
- (3R)-hydroxy-(9Z)-hexadecenoyl-[ACP] (MNXM1090815; rheaG:14040)
- NADP(+) (MNXM5; chebi:58349), C21H25N7O17P3, charge -3, SMILES NC(=O)C1=CC=C[N+]([C@@H]2O[C@H](COP(=O)([O-])OP(=O)([O-])OC[C@H]3O[C@@H](N4C=NC5=C4N=CN=C5N)[C@H](OP(=O)([O-])[O-])[C@@H]3O)[C@@H](O)[C@H]2O)=C1

The same reaction in each source database:
- Rhea 54928: 3-oxo-(9Z)-hexadecenoyl-[ACP] + NADPH + H(+) = (3R)-hydroxy-(9Z)-hexadecenoyl-[ACP] + NADP(+)
